MNXR204722: reaction in the MetaNetX namespace

Reaction: (7Z,10Z,13Z,16Z)-docosatetraenoyl-CoA (MNXM1104760) + diphosphate (MNXM11) + AMP (MNXM728294) = adrenic acid (MNXM1560555) + ATP (MNXM3) + CoA (MNXM727276)
Mass and charge balanced.

The same reaction in each source database:
- VMH FACOAL224: ATP + Coenzyme A + adrenic acid => AMP + Diphosphate + adrenyl coenzyme A
- VMH HMR_2998: ATP + Coenzyme A + adrenic acid => AMP + Diphosphate + adrenyl coenzyme A
